Target: SEC13+SEC16A+SEC23A+SEC23B+SEC24A+SEC24B+SEC24C+SEC24D+SEC31A+SEC31B
Organism: Homo sapiens
Identifier: complex of O15027_O94855_O94979_O95486_O95487_P53992_P55735_Q15436_Q15437_Q9NQW1

Regulation collected from pathway and interaction resources:
- SAR1A (Small COPII coat GTPase SAR1A) activates SEC13+SEC16A+SEC23A+SEC23B+SEC24A+SEC24B+SEC24C+SEC24D+SEC31A+SEC31B [SIGNOR; PMID 30605680]

Intercellular roles and location: intracellular